Pathway figure: Dietary Aflatoxin B1 attenuates immune function of immune organs in grass carp (Ctenopharyngodon idella) by modulating NFKB and the TOR signaling pathway
Paper: Dietary Aflatoxin B1 attenuates immune function of immune organs in grass carp (Ctenopharyngodon idella) by modulating NF-κB and the TOR signaling pathway. Xiang-Ning He, et al. Front Immunol. 2022;13:1027064. PMC9623247, F7

Caption: The mechanism of AFB1 on immune function of immune cells in the skin, spleen and head kidney of grass carp.
